Signaling pathway molecular mechanisms: Several signaling pathways play a major role in tissue development and thus in PSC differentiation, specifically into cardiac tissue
Differentiation of Pluripotent Stem Cells for Disease Modeling: Learning from Heart Development. Congwu Chi, et al. Pharmaceuticals (Basel). 2024 Mar;17(3). PMC10975450, F2

Signaling pathway molecular mechanisms: Several signaling pathways play a major role in tissue development and thus in PSC differentiation, specifically into cardiac tissue. The molecular mechanisms of these pathways are shown as the signal is transduced from outside of the cell, past the cell membrane, through the cytosol, past the nuclear membrane, and into the nucleus where transcription factors mediate changes in gene expression for the given pathway. Wnt signaling uses Wnt proteins as ligands to the Frizzled (Fz) and LRP5/6 co-receptor, where receptor activation recruits Disheveled to arrest the destruction complex, enabling β-catenin accumulation in the cytosol, which triggers its translocation to the nucleus, where mesodermal genes are activated. TGF-Β and BMP signaling occur through their respective receptors mediated by phosphorylated Smad proteins to promote cardiac and cardiac mesoderm genes. IGF signaling occurs when IGF-1/2 activates IGF1R, leading to cardiomyocyte growth through mTOR signaling and cardiomyocyte proliferation through MAPK-ERK signaling. Retinoic acid (RA) occurs when CRBP imports retinol into the cell which is converted to RA by enzymes RDH and RALDH. RA then initiates the translocation of RXR and RAR to the nucleus, which specifies the cardiomyocyte phenotype and the heart’s anterior–posterior axis. Hedgehog (Hh) signaling occurs when a Hh protein variant activates Smoothened (Smo) by inhibiting its inhibitor PTCH1/2. This allows Smo to activate Gli1/2/3, which are translocated to the nucleus to induce cardiomyocyte proliferation. Hippo and Yap/TAZ signaling is mediated by a variety of signals of tissue growth which, when sufficiently present, activate the MSTV1/2 to LATS1/2 cascade to inhibit the proliferative YAP/TAZ pathway and to induce arrest of cardiomyocyte proliferation. APC, adenomatous polyposis coli; BMP, bone morphogenic protein; CK1α, casein kinase one alpha; CRBP, cell retinol binding protein; FOXO1/3, Forkhead box protein O1/3; Gli1/2/3, glioma-associated oncogene family zinc finger one/two/three; GPCR, G-protein coupled receptor; GSK3β, Glycogen synthase kinase-3 beta; Hh (Shh/Ihh/Dhh), (sonic/Indian/desert) hedgehog; IGF-1/2, insulin-like growth factor one/two; IRS1/2, insulin receptor substrate ine/two; LATS1/2, large tumor suppressor kinase one/two; LPR5/6, low-density lipoprotein receptor-related protein five/six; mTOR, the mammalian target of rapamycin (mTOR); MAPK-ERK, mitogen-activated protein kinase (MAPK)-extracellular signal-regulated kinase (ERK); MOB1, monopolar spindle-one-binder protein one; MST1/2, macrophage stimulating protein one/two; PI3K, phosphatidyl-inositol-3 kinase; PSC, pluripotent stem cell; PTCH1/2, protein patched homolog one/two; RA, Retinoic acid; RAR, Retinoic acid receptor; RALDH, retinaldehyde dehydrogenases; RDH, retinoid dehydrogenase; RXR, Retinoic acid X receptor; SAV1, tumor suppressor Salvador homolog one; SHC1, Src homology and collagen-transforming protein one; Smad, small (worm phenotype) mothers against decapentaplegic; Smo, smoothened; TEAD, Transcriptional enhancer factor/TEA domain family; TCF/LEF, T-cell factor/lymphoid enhancer factor family; TGF-β, transforming growth factor beta; Wnt, wingless-related integration site; YAP/TAZ, yes-associated protein/transcriptional coactivator with PDZ-binding motif

Possible Homo sapiens genes, matched automatically to the figure's text: LRP5, LRP6, CTNNB1, APC, SMAD4, NODAL, SMAD7, SMAD2, SMAD3, SMAD1, SMAD5, IRS1, IRS2, MTOR, IGF2, FOXO1, F3, FOXO3, SHC1, IHH, SHH, DHH, SMO, PTCH1, PTCH2, SAV1, LATS2, LATS1, GLI1, GLI3, GLI2
